# MAGNESIUM_TRANSPORTER_GENE_FAMILY

Organism: Arabidopsis thaliana
Source: PlantGSEA

Magnesium Transporter Gene Family

Genes (10):
- AT5G09720 (Magnesium transporter CorA-like family protein)
- MGT1 (magnesium transporter 1)
- MGT10 (magnesium (Mg) transporter 10)
- MGT2 (magnesium transporter 2)
- MGT3 (magnesium transporter 3)
- MGT4 (magnesium transporter 4)
- MGT5 (magnesium transport 5)
- MGT6 (magnesium transporter 6)
- MGT7 (magnesium transporter 7)
- MGT9 (magnesium transporter 9)

Collection: other
